Reaction: GDP + a difucosylated sialylated Lewis x epitope = GDP-beta-L-fucose + a VIM-2 epitope
Not balanced or not checked.
Compounds:
- GDP (MNXM1103285; chebi:58189), C10H12N5O11P2, charge -3, SMILES NC1=NC2=C(N=CN2[C@@H]2O[C@H](COP(=O)([O-])OP(=O)([O-])[O-])[C@@H](O)[C@H]2O)C(=O)N1
- a difucosylated sialylated Lewis x epitope (MNXM166780; metacycM:Difucosyl-sialyl-Lewis-X), C51H83N3O37*, charge -1, SMILES [*]O[C@@H]1O[C@H](CO)[C@@H](O[C@@H]2O[C@H](CO)[C@H](O)[C@H](O[C@@H]3O[C@H](CO)[C@@H](O[C@@H]4O[C@H](CO)[C@H](O)[C@H](O[C@@]5(C(=O)[O-])C[C@H](O)[C@@H](NC(C)=O)[C@H]([C@H](O)[C@H](O)CO)O5)[C@H]4O)[C@H](O[C@@H]4O[C@@H](C)[C@@H](O)[C@@H](O)[C@@H]4O)[C@H]3NC(C)=O)[C@H]2O)[C@H](O[C@@H]2O[C@@H](C)[C@@H](O)[C@@H](O)[C@@H]2O)[C@H]1NC(C)=O
- GDP-beta-L-fucose (MNXM1364176; chebi:57273), C16H23N5O15P2, charge -2, SMILES C[C@@H]1O[C@H](OP(=O)([O-])OP(=O)([O-])OC[C@H]2O[C@@H](N3C=NC4=C3N=C(N)NC4=O)[C@H](O)[C@@H]2O)[C@@H](O)[C@H](O)[C@@H]1O
- a VIM-2 epitope (MNXM164497; metacycM:VIM-2), C45H73N3O33*, charge -1, SMILES [*]O[C@@H]1O[C@H](CO)[C@@H](O[C@@H]2O[C@H](CO)[C@H](O)[C@H](O[C@@H]3O[C@H](CO)[C@@H](O[C@@H]4O[C@H](CO)[C@H](O)[C@H](O[C@@]5(C(=O)[O-])C[C@H](O)[C@@H](NC(C)=O)[C@H]([C@H](O)[C@H](O)CO)O5)[C@H]4O)[C@H](O)[C@H]3NC(C)=O)[C@H]2O)[C@H](O[C@@H]2O[C@@H](C)[C@@H](O)[C@@H](O)[C@@H]2O)[C@H]1NC(C)=O

The same reaction in each source database:
- MetaCyc: GDP-beta-L-fucose + a VIM-2 epitope => a difucosylated sialylated Lewis x epitope + GDP + H+
- ModelSEED: GDP-beta-L-fucose + VIM-2 = GDP + Difucosyl-sialyl-Lewis-X

Names: 4-galactosyl-N-acetylglucosaminide 3-alpha-L-fucosyltransferase
EC numbers: 2.4.1.152 (4-galactosyl-N-acetylglucosaminide 3-alpha-L-fucosyltransferase)
Source identifiers: MetaCyc RXN-18261, ModelSEED rxn46684
MetaNetX MNXR121550
